GREM1 (gremlin 1)
Signalling relations curated in SPIKE. Organism: Homo sapiens.

- Interacts with: YWHAH (Y2H) [PMID 16545136, 17145710]